EC 2.7.11.1: non-specific serine/threonine protein kinase (BRENDA) (part 4 of 28)
Substrates and products in Homo sapiens: ATP + histone H1 -> ADP + phosphorylated histone H1 [Coffer 1991, Hess 1998]; mutations in the ribosomal S6 kinase (Rsk-2) gene are associated with Coffin-Lowry syndrome, an X-linked disorder characterized by facial dysmorphism, digit abnormalities and severe psychomotor retardation; products: (not stated) [Jacquot 1998]; ATP + protein -> ADP + phosphoprotein (autophosphorylates exclusively serines within its COOH-terminal region in an intermolecular fashion) [Brede 2000]; guanylate kinase activity [Cohen 1998]; ATP + Cdc25C -> ADP + ? (Chk2 phosphorylated Cdc25C on Ser216) [Matsuoka 1998]; ATP + Lys-Lys-Phe-Asn-Arg-Thr-Leu-Ser-Val-Ala -> ADP + ? [Zu 1994, Stokoe 1993]; ATP + protein -> ADP + phosphoprotein (minimum sequence required for efficient phosphorylation is Xaa-Xaa-Hyd-Xaa-Arg-Xaa-Xaa-Ser-Xaa-Xaa, where Hyd is a bulky hydrophobic residue (in decreasing order), Phe, Leu, Val, Ala, MAPKAP kinase-2 can not tolerate a proline residue at position n + 1) [Stokoe 1993]; ATP + acetyl-CoA carboxylase -> ADP + phosphorylated acetyl-CoA carboxylase (phosphorylation and inactivation) [Aguan 1994]; ATP + beta-hydroxy beta-methylglutaryl-coenzyme A reductase -> ADP + phosphorylated beta-hydroxy beta-methylglutaryl-coenzyme A reductase (phosphorylation and inactivation) [Aguan 1994]; casein + ATP -> phosphorylated casein + ADP [Devilat 1993, Litchfield 1990, Lozeman 1990, Meisner 1989]; ATP + Cdc42Hs -> ADP + ? (PAK4 interacts only with the activated form of Cdc42Hs through its GTPase-binding domain) [Abo 1998]; ATP + SF2/ASF -> ADP + phosphorylated SF2/ASF [Kojima 2001b]; ATP + SF2/ASF -> ADP + phosphorylated SF2/ASF (SF2/ASF is a human SR splicing factor, phosphorylation in the RS domain) [Gross 1997]; ATP + protein -> ADP + a phosphoprotein [Ohta 2000, Berson 1999, Ligos 1998]; ATP + MCM2 -> ADP + ? (wild-type huCdc7 protein expressed in COS7 cells phosphorylates MCM2 and MCM3 proteins in vitro) [Sato 1997]; ATP + MCM3 -> ADP + ? (wild-type huCdc7 protein expressed in COS7 cells phosphorylates MCM2 and MCM3 proteins in vitro) [Sato 1997]; ATP + a protein -> ADP + a phosphoprotein [Wang 2001b]; ATP + [tau-protein] -> ADP + O-phospho-[tau-protein] (substrate of GSK3beta in brain) [Aoki 2004]; substrate specificity of GSK3beta [Aoki 2004]; ATP + CREB -> ADP + phosphorylated CREB (i.e. cAMP responsive element binding protein, phosphorylation by TSSK5 at Ser133, no activity with CREB S133A mutant) [Chen 2005]; ATP + glycogen synthase -> ADP + phosphorylated glycogen synthase (glycogen synthase kinase 3) [Biondi 2003]
Substrates and products in Homo sapiens: ATP + glycogen synthase kinase 3 -> ADP + phosphorylated glycogen synthase kinase 3 (PKB protein kinase, phosphorylation at S21 and S9) [Biondi 2003]; ATP + PKB protein kinase -> ADP + phosphorylated PKB protein kinase (PDK1 kinase) [Biondi 2003]; substrate specificity of PDK1, PDK1 binds the hydrophobic motif of substrates via its PIF pocket, GSK3 substrates need to bind tightly to the enzyme for phosphorylation [Biondi 2003]; ATP + Daxx -> ADP + phosphorylated Daxx (recombinant Daxx expressed as GST-fusion protein in Escherichia coli) [Hofmann 2003]; ATP + hypoxia-inducible factor-1 -> ADP + phosphorylated hypoxia-inducible factor-1 (i.e. HIF-1) [Mottet 2005]; ATP + MARCKS protein -> ADP + MARCKS phosphoprotein (isozyme PKNalpha) [Mukai 2003]; ATP + MB protein -> ADP + MB phosphoprotein [Mukai 2003]; ATP + protein kinase C -> ADP + phosphorylated protein kinase C (isozyme PKNalpha) [Mukai 2003]; ATP + vimentin -> ADP + phosphorylated vimentin (isozyme PKNalpha) [Mukai 2003]; enzyme performs autophosphorylation, PKN binds several associated proteins via its ACC domain, i.e. RhoA, a small GTPase, which binds to the ACC domain of PKNalpha forming a catalytic active site [Mukai 2003]; ATP + [tau-protein] -> ADP + O-phospho-[tau-protein] (phosphorylation at the C-terminus, lower activity with C-terminally truncated tau D421 compared to the wild-type tau, the truncated tau protein forms sarcosyl-insoluble aggregates) [Cho 2003]; GSK3beta catalyzes tau phosphorylation, EC 2.7.11.26, in brain, but phosphorylation of glycogen synthase and other proteins in different tissues [Cho 2003]; ATP + KKRNRRLSVA -> ADP + KKRNRRL-phosphoserine-VA (peptide substrate of NDR1) [Tamaskovic 2003]; NDR1 performs autophosphorylation at S281, T444, and T74 dependent on intracellular Ca2+ [Tamaskovic 2003]; ATP + ABCA1 NBD1-R1 protein -> ADP + phosphorylated ABCA1 NBD1-R1 protein (substrate protein is a recombinant construct of wild-type and mutant nucleotide binding domain 1 and cytoplasmic domain R1 of ATP-binding cassette transporter protein A1 expressed in Escherichia coli, phosphorylation at T1242, T1243, and S1255) [Roosbeek 2004]; ATP + ABCA1 NBD2-R2 protein -> ADP + phosphorylated ABCA1 NBD2-R2 protein (substrate protein is a recombinant construct of wild-type and mutant nucleotide binding domain 2 and cytoplasmic domain R2 of ATP-binding cassette transporter protein A1 expressed in Escherichia coli) [Roosbeek 2004]; substrate ABC transporter protein structure, phosphorylation of the ABCA1 transporter reduces its flippase activity, overview [Roosbeek 2004]
Substrates and products in Homo sapiens: ATP + RSRSRSRSRSRSPPPVSK -> ADP + phosphorylated RSRSRSRSRSRSPPPVSK (SC35-derived peptide 180-197, recombinant GSK-3beta) [Hernandez 2004]; ATP + SC35 -> ADP + phosphorylated SC35 (substrate prephosphorylated SC35, SC35 is a member of the SR family of serine/arginine-rich splicing factors, recombinant GSK-3beta) [Hernandez 2004]; ATP + [tau-protein] -> ADP + O-phospho-[tau-protein] (substrate of GSK-3 in brain) [Hernandez 2004]; ATP + phosphoglycogen synthase peptide 2 -> ADP + phosphorylated phosphoglycogen synthase peptide 2 [Cho 2004, Zhang 2006]; ATP + [tau-protein] -> ADP + O-phospho-[tau-protein] [Cho 2004]; GSK3beta catalyzes tau phosphorylation in brain, EC 2.7.11.26, but phosphorylation of glycogen synthase and other proteins in different tissues [Cho 2004, Zhang 2006]; ATP + phospho-glycogen synthase peptide -> ADP + ? [Stoothoff 2005]; ATP + [FRAT-2 protein] -> ADP + phosphorylated [FRAT-2 protein] (i.e. frequently rearranged in advanced T-cell lymphoma protein 2, phosphorylation by GSK3beta) [Stoothoff 2005]; ATP + [tau-protein] -> ADP + O-phospho -[tau-protein] (phosphorylation of primed and unprimed sites by GSK3beta, wild-type and recombinant tau, recombinant GSK3beta S9A) [Stoothoff 2005]; GSK3beta catalyzes tau phosphorylation, EC 2.7.11.1, in brain, but phosphorylation of glycogen synthase and other proteins in different tissues [Stoothoff 2005]; ATP + Varicella-Zoster viral gB protein -> ADP + phosphorylated Varicella-Zoster viral gB protein (phosphorylation at S34 in the sequence QSEDIT) [Kenyon 2003]; CKII phosphorylates serine or threonine residues with an acidic amino acid in the +2 or +3 position [Kenyon 2003]; ATP + NS5A protein -> ADP + phosphorylated NS5A protein (recombinant NS5A expressed in Sf9 cells, substrate is a hepatitis C virus protein playing a critical role in virus replication and conferring interferon resistance to the virus, the viral protein is phosphorylated by several STE or AGC type protein kinases CK2, AKT1, SGK1, 90S6K, STE, phosphorylation patterns, overview) [Coito 2004]; ATP + histone H1 -> ADP + phosphorylated histone H1 (PDK2) [Auer 2005]; PKD2 performs autophosphorylation [Auer 2005]; GSK-3alphabeta catalyzes tau phosphorylation in brain, but phosphorylation of glycogen synthase and other proteins, EC 2.7.11.1, in different tissues [Lambourne 2005]; ATP + histone H1 -> ADP + phosphorylated histone H1 (substrate from calf, substrate of SSTK) [Spiridonov 2005]; ATP + histone H2A -> ADP + phosphorylated histone H2A (recombinant human substrate, substrate of SSTK) [Spiridonov 2005]
Substrates and products in Homo sapiens: ATP + histone H2AX -> ADP + phosphorylated histone H2AX (recombinant human substrate, substrate of SSTK) [Spiridonov 2005]; ATP + histone H2B -> ADP + phosphorylated histone H2B (recombinant human substrate, substrate of SSTK) [Spiridonov 2005]; ATP + histone H4 -> ADP + phosphorylated histone H4 (recombinant substrate from Xenopus laevis, substrate of SSTK) [Spiridonov 2005]; ATP + myelin basic protein -> ADP + phosphorylated myelin basic protein [Spiridonov 2005, Yan 2007]; substrate specificity with diverse peptide substrates, overview, SSTK forms stable complexes with heat shock signate proteins HSP90-1beta, HSC70, and HSP70-1, which seems to be necessary for activity [Spiridonov 2005]; ATP + [M3 muscarinic acetylcholine receptor] -> ADP + phospho-[M3 muscarinic acetylcholine receptor] (recombinant substrate expressed in HEK-293 and CHO cells, casein kinase 1alpha) [Willets 2003]; ATP + phospholipase D -> ADP + phosphorylated phospholipase D [Ahn 2006]; CK2 contains a consensus sequence in which a carboxylic acid side chain at position n+3 relative to the target serine/threonine residue plays a crucial role for activity, CK2 shows a broad substrate specificity of diverse proteins [Pagano 2006]; ATP + geminin -> ADP + phosphorylated geminin [Duncan 2008]; ATP + procaspase-2 -> ADP + phosphorylated procaspase-2 [Duncan 2008]; the catalytic kinase domain, residues 561-942, of PKN1 is active with out the regulatory domain [Haraga 2006]; ATP + Gli protein -> ADP + phosphorylated Gli protein [Price 2006]; ATP + RRRDDDSDDD -> ADP + RRRDDDphosphoSDDD (a CK2-specific synthetic peptide substrate) [Guerra 2006]; protein kinase AKT interacts with CK2 subunits in vivo as well as in vitro enhancing AKT activity, overview [Guerra 2006]; ATP + tau protein -> ADP + phosphorylated tau protein (determination of several phosphorylation sites, e.g. Ser258, Ser289, Ser262, and Ser356 within the microtubule-binding repeats or at Ser184 and Ser185 of the central region, for casein kinase I, casein kinase 2, and glycogen synthase kinase-3beta in insoluble tau, PHF-tau, extracted from Alzheimer brain and of tau from control healthy brain by mass spectrometry, overview) [Hanger 2007]; ATP + BAF155 -> ADP + phosphorylated BAF155 (BAF155 is a hSWI/SNF protein that contains three Akt consensus sites, phosphorylation site analysis using recombinant full-length and truncated substrate versions, overview) [Foster 2006]; ATP + BAF170 -> ADP + phosphorylated BAF170 (BAF170 is a hSWI/SNF protein that contains one Akt consensus site) [Foster 2006]
Substrates and products in Homo sapiens: ATP + protein INI -> ADP + phosphorylated INI (INI is a hSWI/SNF protein) [Foster 2006]; members of the hSWI/SNF chromatin remodeling complex associate with and are phosphorylated by protein kinase B/Akt, however, no Akt consensus sequences are found on BRG1, hBrm, BAF60, BAF57, or on INI1, overview [Foster 2006]; the pleiotropic protein kinase CK2 possesses many protein interaction sites [Bolanos-Garcia 2006]; ATP + SIV/17E-Fr Nef protein -> ADP + phosphorylated SIV/17E-Fr Nef protein (phosphorylation at Ser12, no or poor activity with SIV/17E-Fr Nef protein mutants S12P and D15A, respectively, in transfected 293T cells, Asp15 of the substrate is important for phosphorylation) [Caples 2006]; ATP + Ac-RPRAASF -> ADP + Ac-Ac-RPRAApSF (an efficient fluorescence assay for serine/threonine kinases using a peptide array is developed. Assay is based on chemical reactions specific to phosphoserine and phosphothreonine residues, that is, base-mediated beta-elimination of the phosphate group and subsequent Michael addition of a thiol-containing fluorescent reagent. This procedure enables the covalent introduction of a fluorescent moiety into the phosphorylated peptide. Novel fluorescent reagents are designed for this purpose and synthesized) [Akita 2008]; ATP + glycogen synthase kinase-3 (GSK-3) fusion protein -> ADP + phosphorylated- glycogen synthase kinase-3 fusion protein [Cozzone 2008]; ATP + KKRNRRLSVA -> ADP + phosphorylated-KKRNRRLSVA [Enomoto 2008]; ATP + RRRLSSLRA -> ADP + RRRLSpSLRA (enzyme activities are determined by measuring initial velocities for His6-S6K1aII(DELTA AID)-T389E catalyzed phosphorylation of a commercially available S6K/RSK model peptide substrate 1 (S6K1-Tide, RRRLSSLRA)) [Keshwani 2008]; ATP + Gli1 protein -> ADP + phosphorylated Gli1 protein (low activity) [Maloverjan 2010]; ATP + Gli2 protein -> ADP + phosphorylated Gli2 protein (high activity) [Maloverjan 2010]; ATP + Gli3 protein -> ADP + phosphorylated Gli3 protein (low activity) [Maloverjan 2010]; ULK3 shows autophosphorylation activity [Maloverjan 2010]; ATP + AIB1 protein -> ADP + phosphorylated AIB1 protein (phosphorylation at S601 by isozyme CK1delta) [Cheong 2011]; ATP + beta-catenin -> ADP + phosphorylated beta-catenin (product: by isozymes CK1delta and CK1epsilon) [Cheong 2011]; ATP + calmodulin -> ADP + phosphorylated calmodulin (phosphorylation by isozyme CK1alpha) [Cheong 2011]; ATP + CARMA1 protein -> ADP + phosphorylated CARMA1 (i.e. CARD11 protein, phosphorylation at S608 by isozyme CK1alpha) [Cheong 2011]
Substrates and products in Homo sapiens: ATP + Cdc25A -> ADP + phosphorylated Cdc25A (phosphorylation at S79 and S82 by isozyme CK1alpha) [Cheong 2011]; ATP + Dnmt1 protein -> ADP + phosphorylated Dnmt1 protein (phosphorylation at S147 by isozymes CK1delta and CK1epsilon) [Cheong 2011]; ATP + FADD protein -> ADP + phosphorylated FADD protein (phosphorylation at S194 by isozyme CK1alpha) [Cheong 2011]; ATP + IFNAR1 protein -> ADP + phosphorylated IFNAR1 protein (phosphorylation at S535 by isozyme CK1alpha) [Cheong 2011]; ATP + KLP10A protein -> ADP + phosphorylated KLP10A protein (phosphorylation at S573 by isozyme CK1alpha) [Cheong 2011]; ATP + PHLPP1 protein -> ADP + phosphorylated PHLPP1 protein (phosphorylation at T851 by isozyme CK1alpha) [Cheong 2011]; ATP + PKD2 protein -> ADP + phosphorylated PKD2 protein (phosphorylation at S244 by isozymes CK1alpha, CK1delta, and CK1epsilon) [Cheong 2011]; ATP + Rec8 protein -> ADP + phosphorylated Rec8 protein (phosphorylation at S412 by isozyme CK1delta and CK1epsilon, and at S400, S402, S404, S410, T414, and S416) [Cheong 2011]; ATP + SLR1 protein -> ADP + phosphorylated SLR1 protein (phosphorylation at S196 and SS510) [Cheong 2011]; ATP + Snail protein -> ADP + phosphorylated Snail protein (phosphorylation at S104 and S07 by isozyme CK1epsilon) [Cheong 2011]; ATP + YAP protein -> ADP + phosphorylated YAP protein (phosphorylation at S384 and S387 by isozymes CK1delta and CK1epsilon) [Cheong 2011]; CK1 exhibits autophosphorylation activity [Cheong 2011]; the enzyme does not phosphorylate Thr172, but suppresses its phosphorylation [Matheny 2016]; ATP + Src protein -> ADP + phosphorylated Src protein (recombinant Src expressed in HEK-293 cells, specific phosphorylation of Ser70, no activity with S70A Src mutant) [Watson 2016]; the FATC domain reacts with membrane mimetics, titration analysis, overview [Sommer 2013]; ATP + granulocyte macrophage colony stimulating factor receptor -> ADP + phospho-granulocyte macrophage colony stimulating factor receptor (Ser585 phosphorylation in the cytoplasmic domain) [Thomas 2013]; ATP + interleukin 3 -> ADP + phospho-interleukin-3 (Ser585 phosphorylation in the cytoplasmic domain) [Thomas 2013]; the p110alpha catalytic subunit of PI3K can directly phosphorylate Ser585 of the GM-CSF and IL-3 receptors [Thomas 2013]; ATP + CDC25A -> ADP + phospho-CDC25A (recombinantly expressed full-length wild-type CDC25A or CDC25A mutants S124A and S76A are used as substrates. STK38 phosphorylates wild-type CDC25A and mutant S124A at Ser76, it shows no activity with the S76A mutant) [Fukasawa 2015b]
Substrates and products in Homo sapiens: ATP + non-structural protein 2 -> ADP + phospho-non-structural protein 2 (non-structural protein 2 from bluetongue virus (BTV)) [Mohl 2016b]; ATP + AKAP450 -> ADP + phospho-AKAP450 (wild-type substrate and GFP-tagged AKAP450 fragment containing the CK1delta-binding site) [Greer 2014b]; TRPM4 phosphorylation site determination by peptide mapping [Cerda 2015b]; ATP + p35 -> ADP + phosphorylated p35 [Roach 2018]
Cofactors in Homo sapiens: ATP (binding site structure) [Aoki 2004]; ATP [Chen 2005, Bain 2003, Biondi 2003, Hofmann 2003, Mottet 2005, Mukai 2003, Cho 2003, Tamaskovic 2003, Roosbeek 2004, Hernandez 2004, Cho 2004, Stoothoff 2005, Zhang 2006, Coito 2004, Auer 2005, Lambourne 2005, Spiridonov 2005, Willets 2003, Ahn 2006, Yan 2007, Duncan 2008, Haraga 2006, Price 2006, Guerra 2006, Hanger 2007]; ATP [Foster 2006, Caples 2006, Maloverjan 2010, Cheong 2011, Calamaras 2012, Asano 2011, Matheny 2016, Watson 2016, Sommer 2013, Somoza 2015, Thomas 2013, Fukasawa 2015b, Mohl 2016b, Greer 2014b, Cerda 2015b, Herhaus 2015b]
Metals and ions in Homo sapiens: Ca2+ (autophosphorylation activity is repressed upon addition of Ca2+/calmodulin) [Brede 2000]; Mg2+ (binding site structure) [Aoki 2004]; Mg2+ [Biondi 2003, Hofmann 2003, Mottet 2005, Cho 2003, Tamaskovic 2003, Roosbeek 2004, Hernandez 2004, Cho 2004, Stoothoff 2005, Zhang 2006, Coito 2004, Auer 2005, Lambourne 2005, Willets 2003, Yan 2007, Duncan 2008, Haraga 2006, Hanger 2007, Caples 2006]; Ca2+ (has regulatory function for NDR protein kinase, mechanism, overview) [Tamaskovic 2003]; Mn2+ [Ahn 2006]; Zn2+ (bound to the zinc finger core at residues 105-147 and coordinated by Cys109, Cys114, Cys137 ans Cys140, of the beta subunit dimer) [Bolanos-Garcia 2006]; Mg2+ (required) [Matheny 2016, Watson 2016, Sommer 2013, Somoza 2015, Thomas 2013, Fukasawa 2015b, Mohl 2016b, Greer 2014b, Cerda 2015b, Herhaus 2015b]; Mn2+ (required) [Watson 2016]

References:
[Coffer 1991] Coffer, P.J.; Woodgett, J.R. Molecular cloning and characterisation of a novel putative protein-serine kinase related to the cAMP-dependent and protein kinase C families (1991), Eur. J. Biochem., 201, 475-481.
[Jacquot 1998] Jacquot, S.; Merienne, K.; De Cesare, D.; Pannetier, S.; Mandel, J.L.; Sassone-Corsi, P.; Hanauer, A. Mutation analysis of the RSK2 gene in Coffin-Lowry patients: extensive allelic heterogeneity and a high rate of de novo mutations (1998), Am. J. Hum. Genet., 63, 1631-1640.
[Brede 2000] Brede, G.; Solheim, J.; Troen, G.; Prydz, H. Characterization of PSKH1, a novel human protein serine kinase with centrosomal, golgi, and nuclear localization (2000), Genomics, 70, 82-92.
[Cohen 1998] Cohen, A.R.; Woods, D.F.; Marfatia, S.M.; Walther, Z.; Chishti, A.H.; Anderson, J.M.; Wood, D.F. Human CASK/LIN-2 binds syndecan-2 and protein 4.1 and localizes to the basolateral membrane of epithelial cells (1998), J. Cell Biol., 142, 129-138.
[Matsuoka 1998] Matsuoka, S.; Huang, M.; Elledge, S.J. Linkage of ATM to cell cycle regulation by the Chk2 protein kinase (1998), Science, 282, 1893-1897.
[Zu 1994] Zu, Y.L.; Wu, F.; Gilchrist, A.; Ai, Y.; Labadia, M.E.; Huang, C.K. The primary structure of a human MAP kinase activated protein kinase 2 (1994), Biochem. Biophys. Res. Commun., 200, 1118-1124.
[Stokoe 1993] Stokoe, D.; Caudwell, B.; Cohen, P.T.; Cohen, P. The substrate specificity and structure of mitogen-activated protein (MAP) kinase-activated protein kinase-2 (1993), Biochem. J., 296, 843-849.
[Aguan 1994] Aguan, K.; Scott, J.; See, C.G.; Sarkar, N.H. Characterization and chromosomal localization of the human homologue of a rat AMP-activated protein kinase-encoding gene: a major regulator of lipid metabolism in mammals (1994), Gene, 149, 345-350.
[Devilat 1993] Devilat, I.; Carvallo, P. Structure and sequence of an intronless gene for human casein kinase II-alpha subunit (1993), FEBS Lett., 316, 114-118.
[Litchfield 1990] Litchfield, D.W.; Lozeman, F.J.; Piening, C.; Sommercorn, J.; Takio, K.; Walsh, K.A.; Krebs, E.G. Subunit structure of casein kinase II from bovine testis. Demonstration that the alpha and alpha' subunits are distinct polypeptides (1990), J. Biol. Chem., 265, 7638-7644.
[Lozeman 1990] Lozeman, F.J.; Litchfield, D.W.; Piening, C.; Takio, K.; Walsh, K.A.; Krebs, E.G. Isolation and characterization of human cDNA clones encoding the alpha and the alpha' subunits of casein kinase II (1990), Biochemistry, 29, 8436-8447.
[Meisner 1989] Meisner, H.; Heller-Harrison, R.; Buxton, J.; Czech, M.P. Molecular cloning of the human casein kinase II alpha subunit (1989), Biochemistry, 28, 4072-4076.
[Abo 1998] Abo, A.; Qu, J.; Cammarano, M.S.; Dan, C.; Fritsch, A.; Baud, V.; Belisle, B.; Minden, A. PAK4, a novel effector for Cdc42Hs, is implicated in the reorganization of the actin cytoskeleton and in the formation of filopodia (1998), EMBO J., 17, 6527-6540.
[Kojima 2001b] Kojima, T.; Zama, T.; Wada, K.; Onogi, H.; Hagiwara, M. Cloning of human PRP4 reveals interaction with Clk1 (2001), J. Biol. Chem., 276, 32247-32256.
[Gross 1997] Gross, T.; Lutzelberger, M.; Weigmann, H.; Klingenhoff, A.; Shenoy, S.; Kaufer, N.F. Functional analysis of the fission yeast Prp4 protein kinase involved in pre-mRNA splicing and isolation of a putative mammalian homologue (1997), Nucleic Acids Res., 25, 1028-1035.
[Ohta 2000] Ohta, S.; Takeuchi, M.; Deguchi, M.; Tsuji, T.; Gahara, Y.; Nagata, K. A novel transcriptional factor with Ser/Thr kinase activity involved in the transforming growth factor (TGF)-beta signalling pathway (2000), Biochem. J., 350, 395-404.
[Berson 1999] Berson, A.E.; Young, C.; Morrison, S.L.; Fujii, G.H.; Sheung, J.; Wu, B.; Bolen, J.B.; Burkhardt, A.L. Identification and characterization of a myristylated and palmitylated serine/threonine protein kinase (1999), Biochem. Biophys. Res. Commun., 259, 533-538.
[Ligos 1998] Ligos, J.M.; Gerwin, N.; Fernandez, P.; Gutierrez-Ramos, J.C.; Bernad, A. Cloning, expression analysis, and functional characterization of PKL12, a member of a new subfamily of ser/thr kinases (1998), Biochem. Biophys. Res. Commun., 249, 380-384.
[Hess 1998] Hess, G.F.; Drong, R.F.; Weiland, K.L.; Slightom, J.L.; Sclafani, R.A.; Hollingsworth, R.E. A human homolog of the yeast CDC7 gene is overexpressed in some tumors and transformed cell lines (1998), Gene, 211, 133-140.
[Sato 1997] Sato, N.; Arai, K.; Masai, H. Human and Xenopus cDNAs encoding budding yeast Cdc7-related kinases: in vitro phosphorylation of MCM subunits by a putative human homologue of Cdc7 (1997), EMBO J., 16, 4340-4351.
[Wang 2001b] Wang, P.J.; McCarrey, J.R.; Yang, F.; Page, D.C. An abundance of X-linked genes expressed in spermatogonia (2001), Nat. Genet., 27, 422-426.
[Aoki 2004] Aoki, M.; Yokota, T.; Sugiura, I.; Sasaki, C.; Hasegawa, T.; Okumura, C.; Ishiguro, K.; Kohno, T.; Sugio, S.; Matsuzaki, T. Structural insight into nucleotide recognition in tau-protein kinase I/glycogen synthase kinase 3 beta (2004), Acta Crystallogr. Sect. D, 60, 439-446.
[Chen 2005] Chen, X.; Lin, G.; Wei, Y.; Hexige, S.; Niu, Y.; Liu, L.; Yang, C.; Yu, L. TSSK5, a novel member of the testis-specific serine/threonine kinase family, phosphorylates CREB at Ser-133, and stimulates the CRE/CREB responsive pathway (2005), Biochem. Biophys. Res. Commun., 333, 742-749.
[Bain 2003] Bain, J.; McLauchlan, H.; Elliott, M.; Cohen, P. The specificities of protein kinase inhibitors: an update (2003), Biochem. J., 371, 199-204.
[Biondi 2003] Biondi, R.M.; Nebreda, A.R. Signalling specificity of Ser/Thr protein kinases through docking-site-mediated interactions (2003), Biochem. J., 372, 1-13.
[Hofmann 2003] Hofmann, T.G.; Stollberg, N.; Schmitz, M.L.; Will, H. HIPK2 regulates transforming growth factor-beta-induced c-Jun NH(2)-terminal kinase activation and apoptosis in human hepatoma cells (2003), Cancer Res., 63, 8271-8277.
[Mottet 2005] Mottet, D.; Ruys, S.P.; Demazy, C.; Raes, M.; Michiels, C. Role for casein kinase 2 in the regulation of HIF-1 activity (2005), Int. J. Cancer, 117, 764-774.
[Mukai 2003] Mukai, H. The structure and function of PKN, a protein kinase having a catalytic domain homologous to that of PKC (2003), J. Biochem., 133, 17-27.
[Cho 2003] Cho, J.H.; Johnson, G.V. Glycogen synthase kinase 3beta phosphorylates tau at both primed and unprimed sites. Differential impact on microtubule binding (2003), J. Biol. Chem., 278, 187-193.
[Tamaskovic 2003] Tamaskovic, R.; Bichsel, S.J.; Rogniaux, H.; Stegert, M.R.; Hemmings, B.A. Mechanism of Ca2+-mediated regulation of NDR protein kinase through autophosphorylation and phosphorylation by an upstream kinase (2003), J. Biol. Chem., 278, 6710-6718.
[Roosbeek 2004] Roosbeek, S.; Peelman, F.; Verhee, A.; Labeur, C.; Caster, H.; Lensink, M.F.; Cirulli, C.; Grooten, J.; Cochet, C.; Vandekerckhove, J.; Amoresano, A.; Chimini, G.; Tavernier, J.; Rosseneu, M. Phosphorylation by protein kinase CK2 modulates the activity of the ATP binding cassette A1 transporter (2004), J. Biol. Chem., 279, 37779-37788.
[Hernandez 2004] Hernandez, F.; Perez, M.; Lucas, J.J.; Mata, A.M.; Bhat, R.; Avila, J. Glycogen synthase kinase-3 plays a crucial role in tau exon 10 splicing and intranuclear distribution of SC35. Implications for Alzheimer's disease (2004), J. Biol. Chem., 279, 3801-3806.
[Cho 2004] Cho, J.H.; Johnson, G.V. Glycogen synthase kinase 3 beta induces caspase-cleaved tau aggregation in situ (2004), J. Biol. Chem., 279, 54716-54723.
[Stoothoff 2005] Stoothoff, W.H.; Cho, J.H.; McDonald, R.P.; Johnson, G.V. FRAT-2 preferentially increases glycogen synthase kinase 3 beta-mediated phosphorylation of primed sites, which results in enhanced tau phosphorylation (2005), J. Biol. Chem., 280, 270-276.
[Kenyon 2003] Kenyon, T.K.; Homan, E.; Storlie, J.; Ikoma, M.; Grose, C. Comparison of varicella-zoster virus ORF47 protein kinase and casein kinase II and their substrates (2003), J. Med. Virol., 70 Suppl 1, S95-102.
[Zhang 2006] Zhang, Y.; Li, H.L.; Wang, D.L.; Liu, S.J.; Wang, J.Z. A transitory activation of protein kinase-A induces a sustained tau hyperphosphorylation at multiple sites in N2a cells-imply a new mechanism in Alzheimer pathology (2006), J. Neural Transm., 2, 1-11.
[Coito 2004] Coito, C.; Diamond, D.L.; Neddermann, P.; Korth, M.J.; Katze, M.G. High-throughput screening of the yeast kinome: identification of human serine/threonine protein kinases that phosphorylate the hepatitis C virus NS5A protein (2004), J. Virol., 78, 3502-3513.
[Auer 2005] Auer, A.; von Blume, J.; Sturany, S.; von Wichert, G.; Van Lint, J.; Vandenheede, J.; Adler, G.; Seufferlein, T. Role of the regulatory domain of protein kinase D2 in phorbol ester binding, catalytic activity, and nucleocytoplasmic shuttling (2005), Mol. Biol. Cell, 16, 4375-4385.
[Lambourne 2005] Lambourne, S.L.; Sellers, L.A.; Bush, T.G.; Choudhury, S.K.; Emson, P.C.; Suh, Y.H.; Wilkinson, L.S. Increased tau phosphorylation on mitogen-activated protein kinase consensus sites and cognitive decline in transgenic models for Alzheimer's disease and FTDP-17: evidence for distinct molecular processes underlying tau abnormalities (2005), Mol. Cell. Biol., 25, 278-293.
[Spiridonov 2005] Spiridonov, N.A.; Wong, L.; Zerfas, P.M.; Starost, M.F.; Pack, S.D.; Paweletz, C.P.; Johnson, G.R. Identification and characterization of SSTK, a serine/threonine protein kinase essential for male fertility (2005), Mol. Cell. Biol., 25, 4250-4261.
[Willets 2003] Willets, J.M.; Mistry, R.; Nahorski, S.R.; Challiss, R.A. Specificity of G protein-coupled receptor kinase 6-mediated phosphorylation and regulation of single-cell M3 muscarinic acetylcholine receptor signaling (2003), Mol. Pharmacol., 64, 1059-1068.
[Ahn 2006] Ahn, B.H.; Min, G.; Bae, Y.S.; Min do, S. Phospholipase D is activated and phosphorylated by casein kinase-II in human U87 astroglioma cells (2006), Exp. Mol. Med., 38, 55-62.
[Pagano 2006] Pagano, M.A.; Cesaro, L.; Meggio, F.; Pinna, L.A. Protein kinase CK2: a newcomer in the druggable kinome (2006), Biochem. Soc. Trans., 34, 1303-1306.
[Yan 2007] Yan, Y.; Nguyen, H.; Dalmasso, G.; Sitaraman, S.V.; Merlin, D. Cloning and characterization of a new intestinal inflammation-associated colonic epithelial Ste20-related protein kinase isoform (2007), Biochim. Biophys. Acta, 1769, 106-116.
[Duncan 2008] Duncan, J.S.; Litchfield, D.W. Too much of a good thing: The role of protein kinase CK2 in tumorigenesis and prospects for therapeutic inhibition of CK2 (2008), Biochim. Biophys. Acta, 1784, 33-47.
[Haraga 2006] Haraga, A.; Miller, S.I. A Salmonella type III secretion effector interacts with the mammalian serine/threonine protein kinase PKN1 (2006), Cell. Microbiol., 8, 837-846.
[Price 2006] Price, M.A. CKI, there's more than one: casein kinase I family members in Wnt and Hedgehog signaling (2006), Genes Dev., 20, 399-410.
[Guerra 2006] Guerra, B. Protein kinase CK2 subunits are positive regulators of AKT kinase (2006), Int. J. Oncol., 28, 685-693.
[Hanger 2007] Hanger, D.P.; Byers, H.L.; Wray, S.; Leung, K.Y.; Saxton, M.J.; Seereeram, A.; Reynolds, C.H.; Ward, M.A.; Anderton, B.H. Novel phosphorylation sites in tau from Alzheimer brain support a role for casein kinase 1 in disease pathogenesis (2007), J. Biol. Chem., 282, 23645-23654.
[Foster 2006] Foster, K.S.; McCrary, W.J.; Ross, J.S.; Wright, C.F. Members of the hSWI/SNF chromatin remodeling complex associate with and are phosphorylated by protein kinase B/Akt (2006), Oncogene, 25, 4605-4612.
[Bolanos-Garcia 2006] Bolanos-Garcia, V.M.; Fernandez-Recio, J.; Allende, J.E.; Blundell, T.L. Identifying interaction motifs in CK2beta - a ubiquitous kinase regulatory subunit (2006), Trends Biochem. Sci., 31, 654-661.
[Caples 2006] Caples, M.J.; Clements, J.E.; Barber, S.A. Protein kinase CK2 phosphorylates the Nef protein from a neurovirulent simian immunodeficiency virus (2006), Virology, 348, 156-164.
[Akita 2008] Akita, S.; Umezawa, N.; Kato, N.; Higuchi, T. Array-based fluorescence assay for serine/threonine kinases using specific chemical reaction (2008), Bioorg. Med. Chem., 16, 7788-7794.
[Cozzone 2008] Cozzone, D.; Froejdoe, S.; Disse, E.; Debard, C.; Laville, M.; Pirola, L.; Vidal, H. Isoform-specific defects of insulin stimulation of Akt/protein kinase B (PKB) in skeletal muscle cells from type 2 diabetic patients (2008), Diabetologia, 51, 512-521.
[Enomoto 2008] Enomoto, A.; Kido, N.; Ito, M.; Morita, A.; Matsumoto, Y.; Takamatsu, N.; Hosoi, Y.; Miyagawa, K. Negative regulation of MEKK1/2 signaling by serine-threonine kinase 38 (STK38) (2008), Oncogene, 27, 1930-1938.
[Keshwani 2008] Keshwani, M.M.; Ross, D.B.; Ragan, T.J.; Harris, T.K. Baculovirus-mediated expression, purification, and characterization of a fully activated catalytic kinase domain construct of the 70 kDa 40S ribosomal protein S6 kinase-1 alphaII isoform (S6K1alphaII) (2008), Protein Expr. Purif., 58, 32-41.
[Maloverjan 2010] Maloverjan, A.; Piirsoo, M.; Michelson, P.; Kogerman, P.; Osterlund, T. Identification of a novel serine/threonine kinase ULK3 as a positive regulator of Hedgehog pathway (2010), Exp. Cell Res., 316, 627-637.
[Cheong 2011] Cheong, J.; Virshup, D. Casein kinase 1: complexity in the family (2011), Int. J. Biochem. Cell Biol., 43, 465-469.
[Calamaras 2012] Calamaras, T.; Lee, C.; Lan, F.; Ido, Y.; Siwik, D.; Colucci, W. Post-translational modification of serine/threonine kinase LKB1 via adduction of the reactive lipid species 4-hydroxy-trans-2-nonenal (HNE) at lysine residue 97 directly inhibits kinase activity (2012), J. Biol. Chem., 287, 42400-42406.
[Asano 2011] Asano, J.; Nakano, A.; Oda, A.; Amou, H.; Hiasa, M.; Takeuchi, K.; Miki, H.; Nakamura, S.; Harada, T.; Fujii, S.; Kagawa, K.; Endo, I.; Yata, K.; Sakai, A.; Ozaki, S.; Matsumoto, T.; Abe, M. The serine/threonine kinase Pim-2 is a novel anti-apoptotic mediator in myeloma cells (2011), Leukemia, 25, 1182-1188.
[Matheny 2016] Matheny, R.W.; Geddis, A.V.; Abdalla, M.N.; Leandry, L.A. Phosphatidylinositol 3-kinase p110alpha mediates phosphorylation of AMP-activated protein kinase in myoblasts (2016), Biochem. Biophys. Res. Commun., 469, 1117-1122.
[Watson 2016] Watson, L.J.; Alexander, K.M.; Mohan, M.L.; Bowman, A.L.; Mangmool, S.; Xiao, K.; Naga Prasad, S.V.; Rockman, H.A. Phosphorylation of Src by phosphoinositide 3-kinase regulates beta-adrenergic receptor-mediated EGFR transactivation (2016), Cell. Signal., 28, 1580-1592.
[Sommer 2013] Sommer, L.; Schaad, M.; Dames, S. NMR- and circular dichroism-monitored lipid binding studies suggest a general role for the FATC domain as membrane anchor of phosphatidylinositol 3-kinase-related kinases (PIKK) (2013), J. Biol. Chem., 288, 20046-20063.
[Somoza 2015] Somoza, J.R.; Koditek, D.; Villasenor, A.G.; Novikov, N.; Wong, M.H.; Liclican, A.; Xing, W.; Lagpacan, L.; Wang, R.; Schultz, B.E.; Papalia, G.A.; Samuel, D.; Lad, L.; McGrath, M.E. Structural, biochemical, and biophysical characterization of idelalisib binding to phosphoinositide 3-kinase delta (2015), J. Biol. Chem., 290, 8439-8446.
[Thomas 2013] Thomas, D.; Powell, J.A.; Green, B.D.; Barry, E.F.; Ma, Y.; Woodcock, J.; Fitter, S.; Zannettino, A.C.; Pitson, S.M.; Hughes, T.P.; Lopez, A.F.; Shepherd, P.R.; Wei, A.H.; Ekert, P.G.; Guthridge, M.A. Protein kinase activity of phosphoinositide 3-kinase regulates cytokine-dependent cell survival (2013), PLoS Biol., 11, e1001515.
[Fukasawa 2015b] Fukasawa, T.; Enomoto, A.; Miyagawa, K. Serine-threonine kinase 38 regulates CDC25A stability and the DNA damage-induced G2/M checkpoint (2015), Cell. Signal., 27, 1569-1575 .
[Mohl 2016b] Mohl, B.; Roy, P. Cellular casein kinase 2 and protein phosphatase 2A modulate replication site assembly of bluetongue virus (2016), J. Biol. Chem., 291, 14566-14574 .
[Greer 2014b] Greer, Y.; Westlake, C.; Gao, B.; Bharti, K.; Shiba, Y.; Xavier, C.; Pazour, G.; Yang, Y.; Rubin, J. Casein kinase 1delta functions at the centrosome and Golgi to promote ciliogenesis (2014), Mol. Biol. Cell, 25, 1629-1640 .
[Cerda 2015b] Cerda, O.; Caceres, M.; Park, K.; Leiva-Salcedo, E.; Romero, A.; Varela, D.; Trimmer, J.; Stutzin, A. Casein kinase-mediated phosphorylation of serine 839 is necessary for basolateral localization of the Ca2+-activated non-selective cation channel TRPM4 (2015), Pflugers Arch., 467, 1723-1732 .
[Herhaus 2015b] Herhaus, L.; Perez-Oliva, A.; Cozza, G.; Gourlay, R.; Weidlich, S.; Campbell, D.; Pinna, L.; Sapkota, G. Casein kinase 2 (CK2) phosphorylates the deubiquitylase OTUB1 at Ser16 to trigger its nuclear localization (2015), Sci. Signal., 8, ra35.
[Roach 2018] Roach, B.; Ngo, J.; Limso, C.; Oloja, K.; Bhandari, D. Identification and characterization of a novel phosphoregulatory site on cyclin-dependent kinase 5 (2018), Biochem. Biophys. Res. Commun., 504, 753-758 .